Organism: Homo sapiens
Source: DisGeNet, disease

Members (15):
1. ATF7IP, BUB1B, CD9, DMRT1, DPPA3, ERCC1, ERCC4, GDF3, KITLG, NANOG, PHC1, POU5F1, SCNN1A, SLC2A3, TRIP13

Category: Germ cell tumor